[DsrC protein]-S-sulfanyl-L-cysteine/L-cysteine (cpd42180) in ModelSEED biochemistry

Formed in:
- H+ + H2S + [DsrC protein]-disulfide <=> [DsrC protein]-S-sulfanyl-L-cysteine/L-cysteine (rxn52384)
Consumed in:
- 3 H2O + 2 Sulfur-Acceptors + [DsrC protein]-S-sulfanyl-L-cysteine/L-cysteine <=> 2 H+ + Sulfite + 2 Donor-H2 + [DsrC protein]-dithiol (rxn52385)
- 3 H2O + 3 Sulfur-Acceptors + [DsrC protein]-S-sulfanyl-L-cysteine/L-cysteine <=> 2 H+ + Sulfite + 3 Donor-H2 + [DsrC protein]-disulfide (rxn52386)
- 3 H2O + 3 Sulfur-Acceptors + [DsrC protein]-S-sulfanyl-L-cysteine/L-cysteine <=> H+ + 3 Donor-H2 + [DsrC protein]-S-sulfo-L-cysteine/L-cysteine (rxn52387)